O-propanoyl-L-carnitine (cpd35355) in ModelSEED biochemistry

formula C10H19NO4, charge 0, mass 217.264; SMILES CCC(=O)O[C@H](CC(=O)[O-])C[N+](C)(C)C; InChIKey UFAHZIUFPNSHSL-MRVPVSSYSA-N

Synonyms: (3R)-3-(propanoyloxy)-4-(trimethylazaniumyl)butanoate; (3R)-3-(propionyloxy)-4-(trimethylammonio)butanoate; (R)-3-Carboxy-N,N,N-trimethyl-2-(1-oxopropoxy)-1-propanaminium inner salt; O-propanoyl-(R)-carnitine; O-propanoyl-carnitine; O-propinoyl-L-carnitine

MetaCyc CPD-19737; ChEBI 53210

Formed in:
- Propionyl-CoA + Carnitine <=> CoA + O-propanoyl-L-carnitine (rxn47686)
- Carnitine [outside] + O-propanoyl-L-carnitine [inside] <=> Carnitine [inside] + O-propanoyl-L-carnitine [outside] (rxn52855)